Reaction: NADH + (11Z, 13E)-icosa-11,13-dienoate = Palustradienal + NAD(+) + H2O
Not balanced or not checked.
Compounds:
- NADH (MNXM10; chebi:57945), C21H27N7O14P2, charge -2, SMILES NC(=O)C1=CN([C@@H]2O[C@H](COP(=O)([O-])OP(=O)([O-])OC[C@H]3O[C@@H](N4C=NC5=C4N=CN=C5N)[C@H](O)[C@@H]3O)[C@@H](O)[C@H]2O)C=CC1
- (11Z, 13E)-icosa-11,13-dienoate (MNXM30428; metacycM:CPD-9843), C20H35O2, charge -1, SMILES CCCCCC/C=C/C=C\CCCCCCCCCC(=O)[O-]
- Palustradienal (MNXM7620; chebi:81595), C20H30O, charge 0, SMILES CC(C)C1=CC2=C(CC1)[C@@]1(C)CCC[C@@](C)(C=O)[C@@H]1CC2
- NAD(+) (MNXM8; chebi:57540), C21H26N7O14P2, charge -1, SMILES NC(=O)C1=CC=C[N+]([C@@H]2O[C@H](COP(=O)([O-])OP(=O)([O-])OC[C@H]3O[C@@H](N4C=NC5=C4N=CN=C5N)[C@H](O)[C@@H]3O)[C@@H](O)[C@H]2O)=C1
- H2O (WATER; mnx:WATER), H2O, charge 0, SMILES [H]O[H]

The same reaction in each source database:
- ModelSEED: H2O + NAD + 4 H+ + Palustradienal = NADH + (11Z,13E)-eicosadienoate

Names: aldehyde dehydrogenase [NAD(P)+]; ALDEHYDE-DEHYDROGENASE-NADORNOP+-RXN.c.metaexp.CPD-8716_CPD-9843_NAD_NADH; ALDH; aldehyde:NAD(P)+ oxidoreductase; aldehyde dehydrogenase [NAD(P)(+)]
EC numbers: 1.2.1.5 (aldehyde dehydrogenase [NAD(P)(+)])
Source identifiers: ModelSEED rxn36622
MetaNetX MNXR181932
